Pathway figure: Assessment of Gene Expression on the Gap Junction Connexin of Cumulus Cells on Infertile Women With Polycystic Ovary Syndrome and Poor Ovarian Response: The Novel Role of Propranolol
Paper: Assessment of Gene Expression on the Gap Junction Connexin of Cumulus Cells on Infertile Women With Polycystic Ovary Syndrome and Poor Ovarian Response: The Novel Role of Propranolol. Farideh Zafari Zangeneh, et al. J Family Reprod Health. 2025 Jun;19(2). PMC12377422, F5
Candidate Homo sapiens genes, from OCR of the figure and alias matching: FSHR, NPPC, GPR3, BMP15, GDF9, NPR2

Caption: The Summarized Pathway of Oocyte-Derived Paracrine Factors Contributing to the Maintenance of Meiotic Arrest in Mammalian OocytesThis figure presents the key pathways involving oocyte-derived paracrine factors, namely FSH/FHSR, Estrogen/ER, and NPPC/NPR2 that are essential for maintaining meiotic arrest in mammalian oocytes.Orange Cycle: Within the mural granulosa cells (MGC), the binding of FSH to its receptor (FSHR) collaborates with Estrogen/ER, stimulating the production of NPPC. This, in turn, triggers the arrival of protein kinase A (mainly Cx43) in the cumulus granulosa cells (CGC), facilitating the cooperation between NPPC and NPR2 and activating the LH mRNA expression pathway in MGC. Purple Cycle: In the cumulus granulosa cell (CGC), NPPC binds to its receptor NPR2, converting GTP into cGMP. Subsequently, cGMP diffuses into the oocyte through gap junctions (mainly Cx37), effectively inhibiting cAMP-PDE activity.Green Cycle: The oocyte responds to paracrine factors by increasing NPR2 expression in the cumulus cells, resulting in elevated cGMP levels both in CGC and the oocyte. Additionally, the second pathway involves inosine monophosphate dehydrogenase (IMPDH) in CGC, which boosts cGMP levels through inosine-5′-monophosphate (IMP). Notably, IMPDH also maintains a basal level of hypoxanthine (HX) in the follicular fluid, potentially serving as an oocyte phosphodiesterase inhibitor to enhance intracellular cAMP accumulation for the meiotic arrest process (31)
